The nitrate-nitrite-NO pathway
The Implications of Hyponitroxia in Cancer. Bryan Oronsky, et al. Transl Oncol. 2014 Apr;7(2):167-173. PMC4101386, F1

The nitrate-nitrite-NO pathway. NO is generated from the precursor l-arginine by the enzyme NOS under normoxic conditions. Under these conditions, NO is oxidized to nitrite and nitrate. Under hypoxia, nitrite is reduced by a variety of NOS-independent processes to form NO .

Automatic matches of the figure's words to Homo sapiens gene names (unchecked): NOS3, NOS2, NBL1, NOS1
